Organism: Mycobacterium sp. (strain KMS)

Sub-pathway: L-serine from 3-phospho-D-glycerate
Step 2 of 3: Putative phosphoserine aminotransferase, gene serC (Mkms_4551), UniProt A1ULN4, EC 2.6.1.52
  O-phospho-L-serine + 2-oxoglutarate = 3-phosphooxypyruvate + L-glutamate [RHEA:14329]
  4-(phosphooxy)-L-threonine + 2-oxoglutarate = (R)-3-hydroxy-2-oxo-4-phosphooxybutanoate + L-glutamate [RHEA:16573]
  Cofactors: pyridoxal 5'-phosphate
  Location: Cytoplasm
  Evidence for the pathway: by sequence model

Pathway: L-serine biosynthesis (amino-acid biosynthesis) in Mycobacterium sp. (strain KMS).
